pectin degradation I (MetaCyc pathway; reactions matched in BKMS-react)

-  (EC 4.2.2); oligogalacturonide lyase (EC 4.2.2.6): digalacturonic acid = 4-deoxy-5-keto-D-glucuronic acid + galacturonic acid
   note: natural substrates
   ids: MetaCyc RXN-11459; BRENDA BS18814
- pectinesterase (EC 3.1.1.11) [Arabidopsis thaliana PME10, PME11, PME12, PME13, PME14, PME15, PME16, PME17, PME18, PME19, PME1, PME20]: methyl-esterified homogalacturonan + H2O = homogalacturonan + methanol + H+
   note: natural substrates
   ids: MetaCyc RXN-2102
- exo-poly-alpha-digalacturonosidase (EC 3.2.1.82): homogalacturonan + H2O = homogalacturonan + alpha-D-galacturonosyl-(1rarr4)-alpha-D-galacturonate
   note: natural substrates
   ids: MetaCyc 3.2.1.82-RXN
Gene names in square brackets are Swiss-Prot proteins with that EC number.